One subsystem of Koduru2022 - Lactococcus lactis subsp. lactis IL1403 (BioModels MODEL2210190010), a genome-scale metabolic model of Lactococcus lactis: 19 reactions and 22 genes.

1. alcohol dehydrogenase ethanol NAD, EC 1.1.1.1
   Ethanol + NAD+ <=> Acetaldehyde + H + Nicotinamide adenine dinucleotide reduced  (cytoplasm)
   Genes: COBRAProtein68 [L190278] or COBRAProtein7 [L13145]

2. acetaldehyde dehydrogenase acetylating, EC 1.2.1.10
   Acetaldehyde + Coenzyme_A + NAD+ <=> Acetyl_CoA + H + Nicotinamide adenine dinucleotide reduced  (cytoplasm)
   Genes: COBRAProtein7 [L13145]

3. pyruvate dehydrogenase (dihydrolipoamide) reversible, EC 2.3.1.12
   S-Acetyldihydrolipoamide + Coenzyme_A <=> Acetyl_CoA + Dihydrolipoamide  (cytoplasm)
   Genes: COBRAProtein385 [L0035]

4. Formate C acetyltransferase, EC 2.3.1.54
   Coenzyme_A + Pyruvate <=> Acetyl_CoA + Formate  (cytoplasm)
   Genes: COBRAProtein394 [L57408] and COBRAProtein395 [L63811]

5. pyruvate synthase
   Coenzyme_A + fdxo-42 + Pyruvate <=> Acetyl_CoA + CO2 + fdxr-42 + H  (cytoplasm)
   Genes: COBRAProtein433 [L29321]

6. phosphotransacetylase, EC 2.3.1.8
   Acetyl_CoA + Phosphate <=> Acetyl_phosphate + Coenzyme_A  (cytoplasm)
   Genes: COBRAProtein460 [L107797]

7. acylphosphatase, EC 3.6.1.7
   Acetyl_phosphate + H2O => Acetate + H + Phosphate  (cytoplasm)
   Genes: COBRAProtein546 [L196178]

8. acetate-CoA ligase, EC 6.2.1.1
   Acetate + ATP + Coenzyme_A => Acetyl_CoA + AMP + Diphosphate  (cytoplasm)
   Genes: COBRAProtein567 [L54546]

9. pyruvate dehydrogenase, EC 1.2.4.1
   Coenzyme_A + NAD+ + Pyruvate => Acetyl_CoA + CO2 + Nicotinamide adenine dinucleotide reduced  (cytoplasm)
   Genes: COBRAProtein384 [L0034] and COBRAProtein383 [L0033] and COBRAProtein385 [L0035] and COBRAProtein386 [L0036]

10. Pyruvate dehydrogenase (dihydrolipoamide dehydrogenase) reversible, EC 1.8.1.4
   Dihydrolipoamide + NAD+ <=> H + Lipoamide + Nicotinamide adenine dinucleotide reduced  (cytoplasm)
   Genes: COBRAProtein386 [L0036] and COBRAProtein392 [L122198]

11. pyruvate dehydrogenase (acetyl-transferring), EC 1.2.4.1
   H + Lipoamide + Pyruvate => S-Acetyldihydrolipoamide + CO2  (cytoplasm)
   Genes: COBRAProtein384 [L0034] and COBRAProtein383 [L0033]

12. malic enzyme (NADP), EC 1.1.1.40
   L_Malate + NADP+ => CO2 + Nicotinamide adenine dinucleotide phosphate reduced + Pyruvate  (cytoplasm)
   Genes: COBRAProtein320 [L121483]

13. L lactate dehydrogenase, EC 1.1.1.27
   H + Nicotinamide adenine dinucleotide reduced + Pyruvate <=> L_Lactate + NAD+  (cytoplasm)
   Genes: COBRAProtein322 [L0018] or COBRAProtein323 [L142159] or COBRAProtein321 [L0017]

14. L-lactate oxidase
   L_Lactate + O2 => Hydrogen_peroxide + Pyruvate  (cytoplasm)
   Genes: COBRAProtein640 [L78730]

15. pyruvate carboxylase, EC 6.4.1.1
   ATP + Bicarbonate + Pyruvate => ADP + H + Oxaloacetate + Phosphate  (cytoplasm)
   Genes: COBRAProtein391 [L63652]

16. oxaloacetate decarboxylase, EC 4.1.1.3
   H + Oxaloacetate => CO2 + Pyruvate  (cytoplasm)
   Genes: COBRAProtein320 [L121483]

17. pyruvate oxidase, EC 1.2.3.3
   H + O2 + Phosphate + Pyruvate => Acetyl_phosphate + CO2 + Hydrogen_peroxide  (cytoplasm)
   Genes: COBRAProtein469 [L0199]

18. D-lactate dehydrogenase, EC 1.1.1.28
   D-Lactate + NAD+ <=> H + Nicotinamide adenine dinucleotide reduced + Pyruvate  (cytoplasm)
   Genes: COBRAProtein397 [L0084]

19. D-lactate dehydratase, EC 4.2.1.130
   H2O + Methylglyoxal => D-Lactate  (cytoplasm)
   Genes: COBRAProtein648 [L133932]

Genes: COBRAProtein7, COBRAProtein68, COBRAProtein320, COBRAProtein322, COBRAProtein323, COBRAProtein321, COBRAProtein391, COBRAProtein384, COBRAProtein383, COBRAProtein385, COBRAProtein386, COBRAProtein392, COBRAProtein394, COBRAProtein395, COBRAProtein433, COBRAProtein460, COBRAProtein469, COBRAProtein546, COBRAProtein567, COBRAProtein397, COBRAProtein640, COBRAProtein648

Subsystem: Pyruvate metabolism